# Chloroprocaine (INN)
KEGG drug D07678

## Properties
Formula: C13H19ClN2O2
Exact mass: 270.1135
Mol weight: 270.75

## Efficacy
Anesthetic (local)

## Targets
SCN1A
SCN2A
SCN3A
SCN4A
SCN5A
SCN8A
SCN9A
SCN10A
SCN11A

## Pathways of the targets
Dopaminergic synapse (hsa04728)

## Class
Neuropsychiatric agent
DG02030  Anesthetics
DG01675  Local anesthetic
DG01674  Esterified local anesthetic

## Classification
Anatomical Therapeutic Chemical (ATC) classification > N NERVOUS SYSTEM > N01 ANESTHETICS > N01B ANESTHETICS, LOCAL > N01BA Esters of aminobenzoic acid > N01BA04 Chloroprocaine
Anatomical Therapeutic Chemical (ATC) classification > S SENSORY ORGANS > S01 OPHTHALMOLOGICALS > S01H LOCAL ANESTHETICS > S01HA Local anesthetics > S01HA08 Chloroprocaine
Drug groups > Neuropsychiatric agent > DG02030  Anesthetics > DG01675  Local anesthetic > DG01674  Esterified local anesthetic > DG00800  Chloroprocaine
Target-based classification of drugs > Ion channels > Voltage-gated ion channels > Sodium channels > SCN1A
Target-based classification of drugs > Ion channels > Voltage-gated ion channels > Sodium channels > SCN2A
Target-based classification of drugs > Ion channels > Voltage-gated ion channels > Sodium channels > SCN3A
Target-based classification of drugs > Ion channels > Voltage-gated ion channels > Sodium channels > SCN4A
Target-based classification of drugs > Ion channels > Voltage-gated ion channels > Sodium channels > SCN5A
Target-based classification of drugs > Ion channels > Voltage-gated ion channels > Sodium channels > SCN8A
Target-based classification of drugs > Ion channels > Voltage-gated ion channels > Sodium channels > SCN9A
Target-based classification of drugs > Ion channels > Voltage-gated ion channels > Sodium channels > SCN10A
Target-based classification of drugs > Ion channels > Voltage-gated ion channels > Sodium channels > SCN11A

## Comment
Ester-type
Same as: C07877
ATC code: N01BA04 S01HA08
Chemical structure group: DG00800
Product (DG00800): D00732<US>

## Cross-references
CAS: 133-16-4
PubChem: 51091980
LigandBox: D07678
NIKKAJI: J5.584K
